# SAM_alpha regulon

Organism: Roseobacter sp. MED193
Source: RegPrecise 3
Regulator type: RNA regulatory element
Size: 1 genes in 1 operons
Method: comparative genomics reconstruction; positions are relative to the first gene's start codon

Regulated operons:
- metY. Element: ATCAACACCGTGGCG... at -135 (score 58.9). Genes: metY (MED193_20939): O-succinylhomoserine sulfhydrylase (EC 2.5.1.48) / O-acetylhomoserine sulfhydrylase (EC 2.5.1.49).

Biological process: Methionine biosynthesis
Effector: S-adenosylmethionine
Regulator family: RF00521
Regulog: SAM_alpha - Rhodobacterales
